MEF2C (myocyte enhancer factor 2C)
Homo sapiens, PhosphoSitePlus regulatory sites

Protein type: DNA-binding; Transcription factor
UniProt: Q06413

Modified sites with a known effect (14):
- S59 phosphorylation: NKLFQYAsTDMDKVL | process: transcription, induced | note: IEG genes during preBCR signaling | PMID 26660426
- T80 phosphorylation: NEPHESRtNSDIVET | function: molecular association, regulation | process: cell differentiation, induced | protein binding: p300 (induced) | note: skeletal, but not cardiac, myogenesis, induces recruitment of p300 to muscle-specific promoters for histone acetylation | PMID 21556048
- K116 acetylation: HSPESEDkYRKINED | domain HJURP_C | function: molecular association, regulation | process: cell differentiation, induced; transcription, induced | protein binding: MRF (induced) | other binding: DNA (induced) | PMID 15831463
- K119 acetylation: ESEDKYRkINEDIDL | domain HJURP_C | function: molecular association, regulation | process: cell differentiation, induced; transcription, induced | protein binding: MRF (induced) | other binding: DNA (induced) | PMID 15831463
- S222 phosphorylation: GYGNPRNsPGLLVSP | process: cell cycle regulation; apoptosis, inhibited; transcription, induced | note: AML chemotherapy resistance;  required for leukemia maintenance | PMID 29431698
- K234 acetylation: VSPGNLNkNMQAKSP | function: molecular association, regulation | process: cell differentiation, induced; transcription, induced | protein binding: MRF (induced) | other binding: DNA (induced) | PMID 15831463
- K239 acetylation: LNKNMQAkSPPPMNL | function: molecular association, regulation | process: cell differentiation, induced; transcription, induced | protein binding: MRF (induced) | other binding: DNA (induced) | PMID 15831463
- K252 acetylation: NLGMNNRkPDLRVLI | function: molecular association, regulation | process: cell differentiation, induced; transcription, induced | protein binding: MRF (induced) | other binding: DNA (induced) | PMID 15831463
- K264 acetylation: VLIPPGSkNTMPSVS | function: molecular association, regulation | process: cell differentiation, induced; transcription, induced | protein binding: MRF (induced) | other binding: DNA (induced) | PMID 15831463
- T293 phosphorylation: QSAQSLAtPVVSVAT | function: activity, induced | process: transcription, altered | PMID 9069290
- T300 phosphorylation: TPVVSVAtPTLPGQG | function: activity, induced | process: transcription, altered | PMID 9069290
- S387 phosphorylation: TRHEAGRsPVDSLSS | function: activity, induced | process: transcription, altered | PMID 9069290; 9384584
- K391 sumoylation: STQSLNIkSEPVSPP | process: transcription, inhibited | PMID 16478538
- S396 phosphorylation: NIKSEPVsPPRDRTT | function: sumoylation; protein processing | process: transcription, induced | PMID 15340086; 16478538
